EC 2.7.8.40: UDP-N-acetylgalactosamine-undecaprenyl-phosphate N-acetylgalactosaminephosphotransferase

Class: Transferases (EC 2.-.-.-) > Transferring phosphorus-containing groups (EC 2.7.-.-) > Transferases for other substituted phosphate groups (EC 2.7.8.-)
Reaction catalysed:
- di-trans,octa-cis-undecaprenyl phosphate + UDP-N-acetyl-alpha-D-galactosamine = N-acetyl-alpha-D-galactosaminyl-di-trans,octa-cis-undecaprenyl diphosphate + UMP
Rhea reactions: di-trans,octa-cis-undecaprenyl phosphate + UDP-N-acetyl-alpha-D-galactosamine = N-acetyl-alpha-D-galactosaminyl-di-trans,octa-cis-undecaprenyl diphosphate + UMP (RHEA:36787)
Comments:
- The enzyme catalyzes a step in the assembly of the repeating-unit of the O-antigen of the Gram-negative bacterium Aeromonas hydrophila AH-3.
- The enzyme shows no activity with UDP-N-acetyl-alpha-D-glucosamine (Cf. EC 2.7.8.33).
Pathways recorded on its proteins:
- Cell wall biogenesis; teichuronic acid biosynthesis (1)
- Bacterial outer membrane biogenesis; LPS O-antigen biosynthesis (1)

Swiss-Prot proteins (2 in 2 organisms):
- Aeromonas hydrophila: wecA (B3FN88)
- Bacillus subtilis (strain 168): tuaA (O32274)
